Transport systems of one family in the Transporter Classification Database (Recognized transporters of unknown biochemical mechanism).

Class IIc bacteriocin, Lactococcin 972 immunity protein
  Example: Lactococcin 972 Immunity Protein of Lactococcus lactis [Firmicutes]
  Substrates: molecule
  Protein: Q9L651 - LCLB - Lactococcus lactis (subsp - 8 TMS - Cell inner membrane / Single-pass membrane protein
  PMIDs: 11078650, 10589723

Uncharacterized bacteriocin-associated integral membrane protein of 659 aas and 8 TMSs.
  Example: UP of Lactobacillus jensenii
  Protein: D6S4N8 - Bacteriocin-associated integral membrane protein - Lactobacillus jensenii JV-V16 - 8 TMS

DUF1430 domain protein of 735 aas and 8 TMSs.
  Example: DUF1430 protein of Bacillus subtilis
  Protein: WP_042977242.1 - DUF1430 domain-containing protein - Bacillus subtilis - 8 TMS

Uncharacterized protein of 567 aas and 7 TMSs in a 4 + 5 TMS arrangement. This protein may be N-terminally truncated.
  Example: UP of Corynebacterium oculi
  Protein: KQB84205.1 - hypothetical protein Cocul_01002 - Corynebacterium oculi - 7 TMS

Uncharacterized protein of 719 aas annd 8 TMSs in a 1 + 4 + 3 TMS arrangement.
  Example: UP of Mogibacterium diversum
  Protein: WP_106057554.1 - hypothetical protein - Mogibacterium diversum - 8 TMS

Uncharacterized protein of 732 aas and 8 TMSs in a 1 + 4 + 3 TMS arrangement.
  Example: UP of Macrococcus caseolyticus
  Protein: WP_101143913.1 - amino acid ABC transporter permease - Macrococcus caseolyticus - 8 TMS

Uncharacterized protein of 689 aas and 8 TMSs in a 1 + 4 + 3 TMS arrangement.
  Example: UP of Nocardiopsis dassonvillei
  Protein: WP_061080484.1 - hypothetical protein - Nocardiopsis dassonvillei - 8 TMS

Together, these records describe The Lactoloccin 972 Immunity Protein (Lactococcin IP) Family (TC 9.A.7).